Organism: Helicobacter pylori (strain J99 / ATCC 700824) (Campylobacter pylori J99)

Sub-pathway: S-adenosyl-L-methionine from L-methionine
Step 1 of 1: S-adenosylmethionine synthase, gene metK (jhp_0183), UniProt Q9ZMN5, EC 2.5.1.6
  L-methionine + ATP + H2O = S-adenosyl-L-methionine + phosphate + diphosphate [RHEA:21080]
  Cofactors: Mg(2+), K(+)
  Location: Cytoplasm
  Function: Catalyzes the formation of S-adenosylmethionine (AdoMet) from methionine and ATP. The overall synthetic reaction is composed of two sequential steps, AdoMet formation and the subsequent tripolyphosphate hydrolysis which occurs prior to release of AdoMet from the enzyme.
  Evidence for the pathway: by sequence model

Pathway: S-adenosyl-L-methionine biosynthesis (amino-acid biosynthesis) in Helicobacter pylori (strain J99 / ATCC 700824) (Campylobacter pylori J99).
